L-tryptophan biosynthesis in Staphylococcus aureus (strain bovine RF122 / ET3-1)

Class: Amino-acid biosynthesis

Sub-pathway: L-tryptophan from chorismate
Step 3 of 5: N-(5'-phosphoribosyl)anthranilate isomerase, gene trpF (SAB1226), UniProt Q2YXU8, EC 5.3.1.24
  N-(5-phospho-beta-D-ribosyl)anthranilate = 1-(2-carboxyphenylamino)-1-deoxy-D-ribulose 5-phosphate [RHEA:21540]
  Evidence for the pathway: by sequence model
Step 4 of 5: Indole-3-glycerol phosphate synthase, gene trpC (SAB1225), UniProt Q2YXU9, EC 4.1.1.48
  1-(2-carboxyphenylamino)-1-deoxy-D-ribulose 5-phosphate + H(+) = (1S,2R)-1-C-(indol-3-yl)glycerol 3-phosphate + CO2 + H2O [RHEA:23476]
  Evidence for the pathway: by sequence model
Step 5 of 5: Tryptophan synthase alpha chain, gene trpA (SAB1228), UniProt Q2YXZ6, EC 4.2.1.20
  (1S,2R)-1-C-(indol-3-yl)glycerol 3-phosphate + L-serine = D-glyceraldehyde 3-phosphate + L-tryptophan + H2O [RHEA:10532]
  Function: The alpha subunit is responsible for the aldol cleavage of indoleglycerol phosphate to indole and glyceraldehyde 3-phosphate.
  Evidence for the pathway: by sequence model
Step 5 of 5: Tryptophan synthase beta chain, gene trpB (SAB1227), UniProt Q2YXX2, EC 4.2.1.20
  (1S,2R)-1-C-(indol-3-yl)glycerol 3-phosphate + L-serine = D-glyceraldehyde 3-phosphate + L-tryptophan + H2O [RHEA:10532]
  Cofactors: pyridoxal 5'-phosphate
  Function: The beta subunit is responsible for the synthesis of L-tryptophan from indole and L-serine.
  Evidence for the pathway: by sequence model
